Nucleoside diphosphate kinase (gene NME4, UniProt A2IDD0, HMDBP11372, locus 16p13.3)

Organism: Homo sapiens
Type: enzyme
EC: 2.7.4.6
General function: Involved in nucleoside diphosphate kinase activity
Specific function: ATP + nucleoside diphosphate = ADP + nucleoside triphosphate
Domains: NDK (PF00334)

Associated metabolites
ADP; Guanosine diphosphate; CDP; dTDP

Gene Ontology
Function: catalytic activity; nucleoside diphosphate kinase activity; atp binding; adenyl ribonucleotide binding; adenyl nucleotide binding; purine nucleoside binding; transferase activity, transferring phosphorus-containing groups; binding; phosphotransferase activity, phosphate group as acceptor; nucleoside binding; transferase activity
Process: ctp biosynthetic process; metabolic process; gtp biosynthetic process; purine ribonucleoside triphosphate biosynthetic process; purine nucleoside triphosphate biosynthetic process; purine nucleotide biosynthetic process; purine nucleotide metabolic process; utp biosynthetic process; pyrimidine ribonucleoside triphosphate biosynthetic process; pyrimidine nucleoside triphosphate biosynthetic process; nitrogen compound metabolic process; cellular nitrogen compound metabolic process; nucleobase, nucleoside, nucleotide and nucleic acid metabolic process; pyrimidine nucleotide biosynthetic process; pyrimidine nucleotide metabolic process; nucleobase, nucleoside and nucleotide metabolic process; nucleoside phosphate metabolic process; nucleotide metabolic process

References
PMID 11181995